MNXR112786: R09357

Reaction: 8-D-Olivosyl-landomycin = Landomycin H
Not balanced or not checked.
Compounds:
- 8-D-Olivosyl-landomycin (MNXM10443; chebi:81954), C25H24O9, charge 0, SMILES CC1=CC2=C(C(O)=C1)C1=C(C(=O)C3=C(O[C@H]4C[C@@H](O)[C@H](O)[C@@H](C)O4)C=CC(O)=C3C1=O)[C@H](O)C2
- Landomycin H (MNXM12083; chebi:81890), C25H24O8, charge 0, SMILES CC1=CC2=C(C(O)=C1)C1=C(C(=O)C3=C(O[C@H]4C[C@@H](O)[C@H](O)[C@@H](C)O4)C=CC=C3C1=O)[C@H](O)C2

The same reaction in each source database:
- KEGG R09357: Landomycin H <=> 8-D-Olivosyl-landomycin
- ModelSEED rxn16198 (R09357): Landomycin H = 8-D-Olivosyl-landomycin
